# Targets of SIN3

Organism: Saccharomyces cerevisiae S288C
Source: Saccharomyces Genome Database

Targets (163):
- YNCB0013W (tQ(UUG)B), tRNA-Gln: microarray RNA expression level
- EFB1 (YAL003W), translation elongation factor 1 subunit beta: microarray RNA expression level
- CDC19 (YAL038W), pyruvate kinase CDC19: microarray RNA expression level
- PHO11 (YAR071W), acid phosphatase PHO11: microarray RNA expression level
- PRX1 (YBL064C), thioredoxin peroxidase PRX1: microarray RNA expression level
- RPL32 (YBL092W), 60S ribosomal protein eL32 RPL32: microarray RNA expression level
- BNA4 (YBL098W), kynurenine 3-monooxygenase: microarray RNA expression level
- UGA2 (YBR006W), succinate-semialdehyde dehydrogenase (NAD(P)(+)): microarray RNA expression level
- HHT1 (YBR010W), histone H3: microarray RNA expression level
- RPL4A (YBR031W), 60S ribosomal protein uL4 RPL4A: microarray RNA expression level
- TIP1 (YBR067C), putative lipase: microarray RNA expression level
- TEF2 (YBR118W), translation elongation factor EF-1 alpha: microarray RNA expression level
- ATG42 (YBR139W), carboxypeptidase C: microarray RNA expression level
- RPL21A (YBR191W), 60S ribosomal protein eL21 RPL21A: microarray RNA expression level
- SDS24 (YBR214W), Sds24p: microarray RNA expression level
- OM14 (YBR230C), Om14p: microarray RNA expression level
- GPX2 (YBR244W), glutathione peroxidase GPX2: microarray RNA expression level
- PHO89 (YBR296C), Pho89p: microarray RNA expression level
- COS2 (YBR302C), Cos2p: microarray RNA expression level
- AGP1 (YCL025C), amino acid transporter AGP1: microarray RNA expression level
- ATG22 (YCL038C), Atg22p: microarray RNA expression level
- GLK1 (YCL040W), glucokinase: microarray RNA expression level
- YCL042W, uncharacterized protein: microarray RNA expression level
- CHA1 (YCL064C), L-serine/L-threonine ammonia-lyase CHA1: microarray RNA expression level
- ADY2 (YCR010C), Ady2p: microarray RNA expression level
- HSP30 (YCR021C), Hsp30p: microarray RNA expression level
- TVS1 (YCR061W), Tvs1p: microarray RNA expression level
- YDL023C: microarray RNA expression level
- BSC1 (YDL037C), Bsc1p: microarray RNA expression level
- RPL13A (YDL082W), 60S ribosomal protein eL13 RPL13A: microarray RNA expression level
- YDL241W, uncharacterized protein: microarray RNA expression level
- GCV1 (YDR019C), glycine decarboxylase subunit T: microarray RNA expression level
- CPP3 (YDR034W-B), cysteine-rich palmitoylated domain-containing protein CPP3: microarray RNA expression level
- YDR209C, uncharacterized protein: microarray RNA expression level
- GIC2 (YDR309C), Gic2p: chromatin immunoprecipitation-chip, cellular response to heat; microarray RNA expression level
- YDR341C, arginine--tRNA ligase: microarray RNA expression level
- RPS18A (YDR450W), 40S ribosomal protein uS13 RPS18A: chromatin immunoprecipitation-chip, cellular response to heat
- MFA1 (YDR461W), mating pheromone a: microarray RNA expression level
- UBC8 (YEL012W), E2 ubiquitin-conjugating protein UBC8: microarray RNA expression level
- PXP1 (YEL020C), putative indolepyruvate decarboxylase family protein: microarray RNA expression level
- UTR4 (YEL038W), putative acireductone synthase UTR4: microarray RNA expression level
- SIT1 (YEL065W), siderophore transporter: microarray RNA expression level
- CHO1 (YER026C), CDP-diacylglycerol-serine O-phosphatidyltransferase: microarray RNA expression level
- MIG3 (YER028C), Mig3p: microarray RNA expression level
- ERG28 (YER044C), Erg28p: microarray RNA expression level
- HOM3 (YER052C), aspartate kinase: microarray RNA expression level
- YER079W, uncharacterized protein: microarray RNA expression level
- AVT6 (YER119C), aspartate/glutamate transporter: microarray RNA expression level
- YER152C, 2-aminoadipate transaminase: microarray RNA expression level
- STE2 (YFL026W), alpha-factor pheromone receptor STE2: microarray RNA expression level
- HAC1 (YFL031W), transcription factor HAC1: microarray RNA expression level
- COS4 (YFL062W), Cos4p: microarray RNA expression level
- GCN20 (YFR009W), putative AAA family ATPase GCN20: microarray RNA expression level
- BNA6 (YFR047C), nicotinate-nucleotide diphosphorylase (carboxylating): microarray RNA expression level
- AGA2 (YGL032C), Aga2p: microarray RNA expression level
- PYC1 (YGL062W), pyruvate carboxylase 1: microarray RNA expression level
- VPS73 (YGL104C), putative sugar transporter: microarray RNA expression level
- MET13 (YGL125W), methylenetetrahydrofolate reductase (NAD(P)H) MET13: chromatin immunoprecipitation-chip, cellular response to heat
- EMC4 (YGL231C), chaperone EMC4: microarray RNA expression level
- ZRT1 (YGL255W), high-affinity Zn(2+) transporter ZRT1: microarray RNA expression level
- EFM5 (YGR001C), protein-lysine N-methyltransferase: microarray RNA expression level
- UGA1 (YGR019W), 4-aminobutyrate transaminase: microarray RNA expression level
- MUP1 (YGR055W), Mup1p: chromatin immunoprecipitation-chip, cellular response to heat
- RPS23A (YGR118W), 40S ribosomal protein uS12 RPS23A: microarray RNA expression level
- GPC1 (YGR149W), glycerophosphocholine acyltransferase: microarray RNA expression level
- TYS1 (YGR185C), tyrosine--tRNA ligase TYS1: microarray RNA expression level
- RPS0A (YGR214W), 40S ribosomal protein uS2 RPS0A: microarray RNA expression level
- YGR259C: microarray RNA expression level
- TNA1 (YGR260W), Tna1p: microarray RNA expression level
- COS6 (YGR295C), Cos6p: microarray RNA expression level
- RPS20 (YHL015W), 40S ribosomal protein uS10 RPS20: microarray RNA expression level
- COS8 (YHL048W), Cos8p: microarray RNA expression level
- GPA1 (YHR005C), guanine nucleotide-binding protein subunit alpha: microarray RNA expression level
- CUP1-1 (YHR053C), metallothionein CUP1-1: microarray RNA expression level
- CUP1-2 (YHR055C), metallothionein CUP1-2: microarray RNA expression level
- FUR1 (YHR128W), uracil phosphoribosyltransferase: microarray RNA expression level
- YHR138C, uncharacterized protein: microarray RNA expression level
- PHO12 (YHR215W), acid phosphatase PHO12: microarray RNA expression level
- IMD2 (YHR216W), IMP dehydrogenase IMD2: microarray RNA expression level
- BAR1 (YIL015W), aspartyl protease BAR1: microarray RNA expression level
- TED1 (YIL039W), Ted1p: microarray RNA expression level
- GPP1 (YIL053W), glycerol-1-phosphatase GPP1: microarray RNA expression level
- HIS5 (YIL116W), histidinol-phosphate transaminase: microarray RNA expression level
- PRM5 (YIL117C), pheromone-regulated protein PRM5: microarray RNA expression level
- SIM1 (YIL123W), putative glucosidase SIM1: microarray RNA expression level
- SUC2 (YIL162W), beta-fructofuranosidase SUC2: microarray RNA expression level
- SOA1 (YIL166C), Soa1p: microarray RNA expression level
- SGN1 (YIR001C), Sgn1p: chromatin immunoprecipitation-chip, cellular response to heat
- ARG3 (YJL088W), ornithine carbamoyltransferase: microarray RNA expression level
- LCB3 (YJL134W), sphinganine kinase LCB3: microarray RNA expression level
- TIF2 (YJL138C), translation initiation factor eIF4A: microarray RNA expression level
- INO1 (YJL153C), inositol-3-phosphate synthase INO1: microarray RNA expression level
- ILV3 (YJR016C), dihydroxy-acid dehydratase ILV3: microarray RNA expression level
- HAM1 (YJR069C), nucleoside triphosphate pyrophosphohydrolase HAM1: microarray RNA expression level
- RPS5 (YJR123W), 40S ribosomal protein uS7 RPS5: microarray RNA expression level
- RPS4A (YJR145C), 40S ribosomal protein eS4 RPS4A: microarray RNA expression level
- FBA1 (YKL060C), fructose-bisphosphate aldolase FBA1: microarray RNA expression level
- CWP1 (YKL096W), Cwp1p: microarray RNA expression level
- APE1 (YKL103C), metalloaminopeptidase APE1: microarray RNA expression level
- RPL17A (YKL180W), 60S ribosomal protein uL22 RPL17A: microarray RNA expression level
- PRS1 (YKL181W), ribose phosphate diphosphokinase subunit PRS1: microarray RNA expression level
- URA1 (YKL216W), dihydroorotate dehydrogenase: microarray RNA expression level
- UTH1 (YKR042W), SUN family protein UTH1: microarray RNA expression level
- SSA2 (YLL024C), Hsp70 family chaperone SSA2: microarray RNA expression level
- RPL15A (YLR029C), 60S ribosomal protein eL15 RPL15A: microarray RNA expression level
- YLR041W: microarray RNA expression level
- SHM2 (YLR058C), glycine hydroxymethyltransferase SHM2: microarray RNA expression level
- GID11 (YLR149C), Gid11p: microarray RNA expression level
- TAG1 (YLR173W), Tag1p: microarray RNA expression level
- YEF3 (YLR249W), translation elongation factor EF-3: microarray RNA expression level
- CTS1 (YLR286C), chitinase: microarray RNA expression level
- GSP1 (YLR293C), Ran GTPase GSP1: microarray RNA expression level
- ATG33 (YLR356W), Atg33p: microarray RNA expression level
- REH1 (YLR387C), Reh1p: chromatin immunoprecipitation-chip, cellular response to heat
- INA1 (YLR413W), Ina1p: microarray RNA expression level
- RPL6B (YLR448W), 60S ribosomal protein eL6 RPL6B: microarray RNA expression level
- SST2 (YLR452C), GTPase-activating protein SST2: microarray RNA expression level
- RPS1B (YML063W), 40S ribosomal protein eS1 RPS1B: microarray RNA expression level
- COS3 (YML132W), Cos3p: microarray RNA expression level
- RCH1 (YMR034C), Rch1p: microarray RNA expression level
- FET3 (YMR058W), ferroxidase FET3: chromatin immunoprecipitation-chip, cellular response to heat
- SNO1 (YMR095C), putative pyridoxal 5'-phosphate synthase: microarray RNA expression level
- ADE17 (YMR120C), bifunctional phosphoribosylaminoimidazolecarboxamide formyltransferase/IMP cyclohydrolase ADE17: microarray RNA expression level
- NDE1 (YMR145C), NADH-ubiquinone reductase (H(+)-translocating) NDE1: microarray RNA expression level
- SPG5 (YMR191W), Spg5p: microarray RNA expression level
- NIP1 (YMR309C), translation initiation factor eIF3 core subunit c: microarray RNA expression level
- DIA1 (YMR316W), Dia1p: microarray RNA expression level
- NCE103 (YNL036W), carbonate dehydratase NCE103: microarray RNA expression level
- RPS7B (YNL096C), 40S ribosomal protein eS7 RPS7B: microarray RNA expression level
- YNL115C, uncharacterized protein: microarray RNA expression level
- YNL146W, uncharacterized protein: microarray RNA expression level
- YGP1 (YNL160W), Ygp1p: microarray RNA expression level
- NNR1 (YNL200C), NADHX epimerase: microarray RNA expression level
- SSB2 (YNL209W), Hsp70 family ATPase SSB2: microarray RNA expression level
- GOR1 (YNL274C), glyoxylate reductase: microarray RNA expression level
- COS1 (YNL336W), Cos1p: microarray RNA expression level
- AGA1 (YNR044W), Aga1p: microarray RNA expression level
- COS10 (YNR075W), Cos10p: microarray RNA expression level
- YOL014W, uncharacterized protein: microarray RNA expression level
- CMK2 (YOL016C), calmodulin-dependent protein kinase CMK2: microarray RNA expression level
- ARG1 (YOL058W), argininosuccinate synthase: microarray RNA expression level
- ZEO1 (YOL109W), Zeo1p: microarray RNA expression level
- HPF1 (YOL155C), mannoprotein: microarray RNA expression level
- CSS3 (YOL159C), Css3p: microarray RNA expression level
- YSP3 (YOR003W), putative subtilisin-like protease YSP3: microarray RNA expression level
- RPL3 (YOR063W), 60S ribosomal protein uL3 RPL3: microarray RNA expression level
- NPT1 (YOR209C), nicotinate phosphoribosyltransferase: microarray RNA expression level
- HER1 (YOR227W), Her1p: microarray RNA expression level
- YOR302W, uncharacterized protein: chromatin immunoprecipitation-chip, cellular response to heat
- ALD4 (YOR374W), aldehyde dehydrogenase (NADP(+)) ALD4: microarray RNA expression level
- FIT2 (YOR382W), Fit2p: microarray RNA expression level
- FIT3 (YOR383C), Fit3p: microarray RNA expression level
- YOR385W, uncharacterized protein: microarray RNA expression level
- CTF19 (YPL018W), Ctf19p: microarray RNA expression level
- EGD1 (YPL037C), Egd1p: microarray RNA expression level
- ALD6 (YPL061W), aldehyde dehydrogenase (NADP(+)) ALD6: microarray RNA expression level
- CAR1 (YPL111W), arginase: microarray RNA expression level
- RPL5 (YPL131W), 60S ribosomal protein uL18 RPL5: microarray RNA expression level
- ODC1 (YPL134C), mitochondrial 2-oxodicarboxylate carrier: microarray RNA expression level
- TPK2 (YPL203W), cAMP-dependent protein kinase catalytic subunit TPK2: microarray RNA expression level
- YPL264C, uncharacterized protein: microarray RNA expression level
- ATP20 (YPR020W), F1F0 ATP synthase subunit g: microarray RNA expression level
- SPE3 (YPR069C), spermidine synthase: microarray RNA expression level

Regulator gene: YOL004W, transcriptional regulator SIN3
